spermine and spermidine degradation III

Source: MetaCyc pathway diagram

Identifier: PWY-6441

Processes:
1. H2O + O2 + spermine => spermidine + 3-aminopropanal + hydrogen peroxide
   catalysed by: PAOh1; spermine oxidase [peroxisome]; non-specific polyamine oxidase; non-specific polyamine oxidase [peroxisome] (needs or is activated by FAD [peroxisome]) (inhibited by guazatine [peroxisome], putrescine [peroxisome], aminoguanidine [peroxisome])
2. O2 + spermidine + H2O => 3-aminopropanal + putrescine + hydrogen peroxide
   catalysed by: non-specific polyamine oxidase [peroxisome] (needs or is activated by FAD [peroxisome]) (inhibited by putrescine [peroxisome], aminoguanidine [peroxisome], guazatine [peroxisome])
